Caption: Main metabolic pathway for glycerol conversion by Thermoanaerobacter brockii subsp. finnii (DSM 3389T) and Thermoanaerobacter wiegelii (DSM 10319T). Grey lines: absent in Thermoanaerobacter. Broken lines mean multiple steps. Abbreviations: GLY, glycerol; 3HPA, 3‐hydroxypropionaldehyde; 1,3‐PDO, 1,3‐propanediol; DHA, dihydroxyacetone; DHAP, dihydroxyacetone phosphate; G3P, glycerol‐3‐phosphate; GA3P, glyceraldehyde‐3‐phosphate; PEP, phosphoenolpyruvate; PYR, pyruvate; LAC, lactate; AcCOA, acetyl‐coenzyme A; FOR, formate; ACE, acetate; EtOH, ethanol; Fdox, oxidized ferredoxin; Fdred, reduced ferredoxin. 1, glycerol dehydratase; 2, 1,3‐PDO dehydrogenase; 3, glycerol dehydrogenase; 4, dihydroxyacetone kinase; 5, glycerol kinase; 6, glycerol‐3‐phosphate dehydrogenase; 7, triosephosphate isomerase; 8, glyceraldehyde‐3‐phosphate dehydrogenase, phosphoglycerate kinase, phosphoglycerate mutase and enolase; 9, pyruvate kinase; 10, L‐lactate dehydrogenase; 11, pyruvate:ferredoxin oxidoreductase; 12, pyruvate formate lyase; 13, formate hydrogen lyase; 14, phosphate acetyltransferase and acetate kinase; 15, acetaldehyde dehydrogenase; 16, hydrogenase; and 17, ferredoxin‐NADP(+) reductase. Additional information of EC number and genome location of the enzymes of this metabolic pathway can be found at Table .
Paper: Co‐cultivation of Thermoanaerobacter strains with a methanogenic partner enhances glycerol conversion. Carla Pereira Magalhães, et al. Microb Biotechnol. 2020 Jul;13(4):962-973. PMC7264899, F6
Pathway figure: Main metabolic pathway for glycerol conversion by Thermoanaerobacter brockii subsp
